Organism: Erwinia carotovora subsp. atroseptica SCRI1043
Source: RegPrecise 3
Regulator type: Transcription factor
Regulation mode: repressor
Size: 12 genes in 5 operons
Method: comparative genomics reconstruction; positions are relative to the first gene's start codon

Regulated operons:
- hmp. Site: GATTCATATAAAATACAAC at -51 (score 5.9). Genes: hmp (ECA3251): Flavohemoprotein (Hemoglobin-like protein) (Flavohemoglobin) (Nitric oxide dioxygenase) (EC 1.14.12.17).
- hcp-hcr. Site: CAAGCATTTAAAATGCAAC at -38 (score 5.8). Genes: hcp (ECA2662): Hydroxylamine reductase (EC 1.7.-.-); hcr (ECA2663): NADH oxidoreductase hcr (EC 1.-.-.-).
- dnrN. Site: GATGCATTTAAAATGCAAT at -50 (score 6). Genes: dnrN (ECA3606): Nitric oxide-dependent regulator DnrN or NorA.
- nrfA-nrfB-nrfC-nrfD-nrfE-nrfF-nrfG. Site: ACAATATTTCAAATGCATC at -125 (score 4.2). Genes: nrfA (ECA1875): Nitrite reductase, cytochrome c(552); nrfB (ECA1876): Cytochrome c-type protein NrfB precursor; nrfC (ECA1877): Nitrite reductase, Fe-S center subunit; nrfD (ECA1878): Nitrite reductase, NrfD component; nrfE (ECA1879): Nitrite reductase, cytochrome c-type heme lyase subunit nrfE; nrfF (ECA1880): Nitrite reductase, cytochrome c-type heme lyase subunit nrfF; nrfG (ECA1881): Nitrite reductase, cytochrome c-type heme lyase subunit nrfG.
- ygbA. Site: ATTGTATTTAAAATGCATC at -39 (score 5.6). Genes: ygbA (ECA2415): hypothetical protein involved in nitrosative stress.

Regulon: NsrR regulon
Biological process: Nitrosative stress response
Effector: Nitric oxide
Regulator family: Rrf2
Regulator locus tag: ECA3623
Regulog: NsrR - Enterobacteriales
